Exploiting DNA repair pathways for tumor sensitization, mitigation of resistance, and normal tissue protection in radiotherapy
Exploiting DNA repair pathways for tumor sensitization, mitigation of resistance, and normal tissue protection in radiotherapy. Jac A. Nickoloff, et al. Cancer Drug Resist. 2021;4(2):244-263. PMC8323830, F2

DSB repair by NHEJ and HR. Pathway choice is determined by end-resection, prevented by 53BP1, or promoted by BRCA1/MRN and Exo1/Dna2 exonucleases. (Left) NHEJ of unresected DSB ends initiates with Ku70/80 binding to ends and recruitment of DNA-PKcs to form the activated DNA-PK holoenzyme. Artemis is required to trim certain types of end-structures, and small gaps may be filled with polymerases m and l prior to LigIV/XRCC4/XLF-mediated ligation. NHEJ repair usually produces small indels (1-20-bp deletions, few-bp insertions). (Right) Resected 3’ single-strand ends are coated with RPA, which is then exchanged with RAD51, mediated by BRCA2, RAD52, RAD54, and RAD51 paralogs. The RAD51 nucleoprotein filament seeks and invades a homologous donor duplex (grey). RAD51 dissociates before repair synthesis; the newly synthesized strand (red dash) is released from the donor duplex and anneals with the complementary strand on the opposite side of the DSB. A second round of repair synthesis and nick sealing completes repair. DDR: DNA damage response; DSB: DNA double-strand break; NHEJ: non-homologous end-joining; HR: homologous recombination

Text mining of the figure suggests these Homo sapiens genes: XRCC4, BRCA1, DNA2, EXO1, BRCA2, RAD52, RAD51
